2-(4-(2-carboxyethyl)phenethylamino)-5'-N-ethylcarboxamidoadenosine
Mus musculus, Comparative Toxicogenomics Database, MeSH C061282

Interactions in context:
- ADCY5 protein results in increased susceptibility to 2-(4-(2-carboxyethyl)phenethylamino)-5'-N-ethylcarboxamidoadenosine (PMID 12223546)
- ADCY5 protein results in increased susceptibility to [2-(4-(2-carboxyethyl)phenethylamino)-5'-N-ethylcarboxamidoadenosine co-treated with Quinpirole] (PMID 12223546)
- ADORA2A protein results in increased susceptibility to 2-(4-(2-carboxyethyl)phenethylamino)-5'-N-ethylcarboxamidoadenosine (PMID 11172060)
- 2-(4-(2-carboxyethyl)phenethylamino)-5'-N-ethylcarboxamidoadenosine inhibits the reaction [[Phosphorus, Dietary co-treated with Cisplatin] results in increased expression of EDN1 protein] (PMID 39332792)
- 2-(4-(2-carboxyethyl)phenethylamino)-5'-N-ethylcarboxamidoadenosine inhibits the reaction [[Phosphorus, Dietary co-treated with Cisplatin] results in increased expression of EDNRA protein] (PMID 39332792)
- [Phosphorus, Dietary co-treated with Cisplatin co-treated with 2-(4-(2-carboxyethyl)phenethylamino)-5'-N-ethylcarboxamidoadenosine] results in increased expression of EDNRB protein (PMID 39332792)
- 12-(3-adamantan-1-ylureido)dodecanoic acid inhibits the reaction [EPHX2 gene results in decreased susceptibility to 2-(4-(2-carboxyethyl)phenethylamino)-5'-N-ethylcarboxamidoadenosine] (PMID 23152114)
- 14,15-eicosa-5-enoic acid inhibits the reaction [EPHX2 gene mutant form results in increased susceptibility to 2-(4-(2-carboxyethyl)phenethylamino)-5'-N-ethylcarboxamidoadenosine] (PMID 23152114)
- 4-(4-(3-adamantan-1-ylureido)cyclohexyloxy)benzoic acid inhibits the reaction [EPHX2 gene results in decreased susceptibility to 2-(4-(2-carboxyethyl)phenethylamino)-5'-N-ethylcarboxamidoadenosine] (PMID 23152114)
- EPHX2 gene mutant form results in increased susceptibility to 2-(4-(2-carboxyethyl)phenethylamino)-5'-N-ethylcarboxamidoadenosine (PMID 23152114)
- EPHX2 gene results in decreased susceptibility to 2-(4-(2-carboxyethyl)phenethylamino)-5'-N-ethylcarboxamidoadenosine (PMID 23152114)
- T 0070907 inhibits the reaction [EPHX2 gene mutant form results in increased susceptibility to 2-(4-(2-carboxyethyl)phenethylamino)-5'-N-ethylcarboxamidoadenosine] (PMID 23152114)
- 2-(4-(2-carboxyethyl)phenethylamino)-5'-N-ethylcarboxamidoadenosine inhibits the reaction [[Phosphorus, Dietary co-treated with Cisplatin] results in increased expression of HAVCR1 protein] (PMID 39332792)
- 2-(4-(2-carboxyethyl)phenethylamino)-5'-N-ethylcarboxamidoadenosine inhibits the reaction [[Phosphorus, Dietary co-treated with Cisplatin] results in increased expression of NOS2 protein] (PMID 39332792)
- 2-(4-(2-carboxyethyl)phenethylamino)-5'-N-ethylcarboxamidoadenosine inhibits the reaction [[Phosphorus, Dietary co-treated with Cisplatin] results in decreased expression of NOS3 protein] (PMID 39332792)
- 2-(4-(2-carboxyethyl)phenethylamino)-5'-N-ethylcarboxamidoadenosine inhibits the reaction [[Phosphorus, Dietary co-treated with Cisplatin] results in increased expression of TGFB1 protein] (PMID 39332792)
- 2-(4-(2-carboxyethyl)phenethylamino)-5'-N-ethylcarboxamidoadenosine inhibits the reaction [[Phosphorus, Dietary co-treated with Cisplatin] results in increased expression of TNF protein] (PMID 39332792)

Effects on cell and tissue processes:
- 2-(4-(2-carboxyethyl)phenethylamino)-5'-N-ethylcarboxamidoadenosine inhibits the reaction [[Phosphorus, Dietary co-treated with Cisplatin] results in increased collagen fibril organization], in Kidney Cortex (PMID 39332792)
- 2-(4-(2-carboxyethyl)phenethylamino)-5'-N-ethylcarboxamidoadenosine inhibits the reaction [[Phosphorus, Dietary co-treated with Cisplatin] results in increased collagen fibril organization], in Kidney Medulla (PMID 39332792)
- 2-(4-(2-carboxyethyl)phenethylamino)-5'-N-ethylcarboxamidoadenosine inhibits the reaction [[[Phosphorus, Dietary co-treated with Cisplatin] affects creatinine metabolic process] which results in increased abundance of Creatinine], in Serum (PMID 39332792)
- 2-(4-(2-carboxyethyl)phenethylamino)-5'-N-ethylcarboxamidoadenosine inhibits the reaction [[Phosphorus, Dietary co-treated with Cisplatin] results in increased leukocyte migration involved in inflammatory response], in Kidney (PMID 39332792)
- 2-(4-(2-carboxyethyl)phenethylamino)-5'-N-ethylcarboxamidoadenosine inhibits the reaction [[[Phosphorus, Dietary co-treated with Cisplatin] affects lipid oxidation] which results in increased abundance of Malondialdehyde], in Kidney (PMID 39332792)
- 2-(4-(2-carboxyethyl)phenethylamino)-5'-N-ethylcarboxamidoadenosine inhibits the reaction [[lipopolysaccharide, Escherichia coli O111 B4 results in increased macrophage activation] which results in increased abundance of Nitrites], in Monocytes, Cell Line (PMID 27188793)
- ZM 241385 inhibits the reaction [2-(4-(2-carboxyethyl)phenethylamino)-5'-N-ethylcarboxamidoadenosine inhibits the reaction [[lipopolysaccharide, Escherichia coli O111 B4 results in increased macrophage activation] which results in increased abundance of Nitrites]], in Monocytes, Cell Line (PMID 27188793)
- 12-(3-adamantan-1-ylureido)dodecanoic acid promotes the reaction [2-(4-(2-carboxyethyl)phenethylamino)-5'-N-ethylcarboxamidoadenosine results in increased negative regulation of vasoconstriction], in Aorta (PMID 23152114)
- 14,15-eicosa-5-enoic acid inhibits the reaction [2-(4-(2-carboxyethyl)phenethylamino)-5'-N-ethylcarboxamidoadenosine results in increased negative regulation of vasoconstriction], in Aorta (PMID 23152114)
- 2-(4-(2-carboxyethyl)phenethylamino)-5'-N-ethylcarboxamidoadenosine results in increased negative regulation of vasoconstriction, in Aorta (PMID 23152114)
- 4-(4-(3-adamantan-1-ylureido)cyclohexyloxy)benzoic acid promotes the reaction [2-(4-(2-carboxyethyl)phenethylamino)-5'-N-ethylcarboxamidoadenosine results in increased negative regulation of vasoconstriction], in Aorta (PMID 23152114)
- EPHX2 gene mutant form promotes the reaction [2-(4-(2-carboxyethyl)phenethylamino)-5'-N-ethylcarboxamidoadenosine results in increased negative regulation of vasoconstriction], in Aorta (PMID 23152114)
- T 0070907 inhibits the reaction [EPHX2 gene mutant form promotes the reaction [2-(4-(2-carboxyethyl)phenethylamino)-5'-N-ethylcarboxamidoadenosine results in increased negative regulation of vasoconstriction]], in Aorta (PMID 23152114)
- 2-(4-(2-carboxyethyl)phenethylamino)-5'-N-ethylcarboxamidoadenosine inhibits the reaction [[[Phosphorus, Dietary co-treated with Cisplatin] affects nitric oxide metabolic process] which results in decreased abundance of Nitric Oxide], in Kidney (PMID 39332792)
- 2-(4-(2-carboxyethyl)phenethylamino)-5'-N-ethylcarboxamidoadenosine affects regulation of heart rate, in Heart (PMID 26654777)
- Streptozocin affects the reaction [2-(4-(2-carboxyethyl)phenethylamino)-5'-N-ethylcarboxamidoadenosine affects regulation of heart rate], in Heart (PMID 26654777)
